RHEA:83371: (7Z)-octadecenoyl-CoA + oxidized [electron-transfer flavoprotein] + H(+) = (2E,7Z)-octadecadienoyl-CoA + reduced [electron-transfer flavoprotein]

Left side:
- (7Z)-octadecenoyl-CoA [(7Z)-octadecenoyl-CoA(4−)]: CHEBI:152050; formula C39H64N7O17P3S, charge -4; SMILES CCCCCCCCCC/C=C\CCCCCC(=O)SCCNC(=O)CCNC(=O)[C@H](O)C(C)(C)COP(=O)([O-])OP(=O)([O-])OC[C@H]1O[C@@H](n2cnc3c(N)ncnc32)[C@H](O)[C@@H]1OP(=O)([O-])[O-]
- oxidized [electron-transfer flavoprotein]: GENERIC:10685; reactive part FAD (CHEBI:57692)
- H(+) [hydron]: CHEBI:15378; formula H, charge 1; SMILES [H+]
Right side:
- (2E,7Z)-octadecadienoyl-CoA [(2E,7Z)-octadecadi-2,7-enoyl-CoA(4−)]: CHEBI:232899; formula C39H62N7O17P3S, charge -4; SMILES CCCCCCCCCC/C=C\CCC/C=C/C(=O)SCCNC(=O)CCNC(=O)[C@H](O)C(C)(C)COP(=O)([O-])OP(=O)([O-])OC[C@H]1O[C@@H](n2cnc3c(N)ncnc32)[C@H](O)[C@@H]1OP(=O)([O-])[O-]
- reduced [electron-transfer flavoprotein]: GENERIC:10686; reactive part FADH2 (CHEBI:58307)
Reaction SMILES (left to right): CCCCCCCCCC/C=C\CCCCCC(=O)SCCNC(=O)CCNC(=O)[C@H](O)C(C)(C)COP(=O)([O-])OP(=O)([O-])OC[C@H]1O[C@@H](N2C=NC3=C2N=CN=C3N)[C@H](O)[C@@H]1OP(=O)([O-])[O-].CC1=CC2=C(C=C1C)N(C[C@H](O)[C@H](O)[C@H](O)COP(=O)([O-])OP(=O)([O-])OC[C@H]1O[C@@H](N3C=NC4=C3N=CN=C4N)[C@H](O)[C@@H]1O)C1=NC(=O)[N-]C(=O)C1=N2.[H+]>>CCCCCCCCCC/C=C\CCC/C=C/C(=O)SCCNC(=O)CCNC(=O)[C@H](O)C(C)(C)COP(=O)([O-])OP(=O)([O-])OC[C@H]1O[C@@H](N2C=NC3=C2N=CN=C3N)[C@H](O)[C@@H]1OP(=O)([O-])[O-].CC1=CC2=C(C=C1C)N(C[C@H](O)[C@H](O)[C@H](O)COP(=O)([O-])OP(=O)([O-])OC[C@H]1O[C@@H](N3C=NC4=C3N=CN=C4N)[C@H](O)[C@@H]1O)C1=C(N2)C(=O)NC(=O)N1
Status: preliminary, chemically balanced.
Gene Ontology function: GO:0004466 long-chain fatty acyl-CoA dehydrogenase activity
Comment: Inferred from experimental evidence in parent RHEA:17721.
Specific form of: a long-chain 2,3-saturated fatty acyl-CoA + oxidized [electron-transfer flavoprotein] + H(+) = a long-chain (2E)-enoyl-CoA + reduced [electron-transfer flavoprotein] (RHEA:17721)

Enzymes curated in Swiss-Prot (13 proteins, 6 organisms):
- Bos taurus (Bovine): ACADVL, Very long-chain specific acyl-CoA dehydrogenase, mitochondrial (P48818; physiological direction left-to-right; by similarity)
- Homo sapiens (Human): ACADL, Long-chain specific acyl-CoA dehydrogenase, mitochondrial (P28330; physiological direction left-to-right; curator inference; PMID:17564966); ACADVL, Very long-chain acyl-CoA dehydrogenase, mitochondrial (P49748; physiological direction left-to-right; curator inference; PMID:17564966); ACAD9, Complex I assembly factor ACAD9, mitochondrial (Q9H845; physiological direction left-to-right; curator inference; PMID:16020546, PMID:17564966)
- Macaca fascicularis (Crab-eating macaque) (Cynomolgus monkey): ACADL, Long-chain specific acyl-CoA dehydrogenase, mitochondrial (Q60HI0; physiological direction left-to-right; by similarity); ACADVL, Very long-chain specific acyl-CoA dehydrogenase, mitochondrial (Q8HXY7; physiological direction left-to-right; by similarity)
- Mus musculus (Mouse): Acadvl, Very long-chain specific acyl-CoA dehydrogenase, mitochondrial (P50544; physiological direction left-to-right; by similarity); Acadl, Long-chain specific acyl-CoA dehydrogenase, mitochondrial (P51174; physiological direction left-to-right; by similarity); Acad9, Complex I assembly factor ACAD9, mitochondrial (Q8JZN5; physiological direction left-to-right; by similarity)
- Rattus norvegicus (Rat): Acad9, Complex I assembly factor ACAD9, mitochondrial (B1WC61; physiological direction left-to-right; by similarity); Acadl, Long-chain specific acyl-CoA dehydrogenase, mitochondrial (P15650; physiological direction left-to-right; by similarity); Acadvl, Very long-chain specific acyl-CoA dehydrogenase, mitochondrial (P45953; physiological direction left-to-right; by similarity)
- Sus scrofa (Pig): ACADL, Long-chain specific acyl-CoA dehydrogenase, mitochondrial (P79274; physiological direction left-to-right; by similarity)

Literature: PMID:26474213
